Dcp1a (MGI:MGI:1923151)
Organism: Mus musculus
Type: Gene Ontology causal activity model

Annotated activities:
- Dcp1a acts causally upstream of or within transforming growth factor beta receptor signaling pathway [PMID 11836524]
- Dcp1a acts causally upstream of or within positive regulation of DNA-templated transcription [PMID 11836524]
- Dcp1a has transcription factor binding [PMID 11836524]
Other statements:
- Dcp1a (located in P-body) [PMID 22745163]
- Dcp1a (located in cytoplasm) [PMID 11836524]
- Dcp1a (part of transcription regulator complex) [PMID 11836524]